Pathway figure: Endoplasmic reticulum stress affects the function of dendritic cells and T cells, leading to immune evasion
Paper: Endoplasmic Reticulum Stress in Cancer. Ruixin Zhou, et al. MedComm (2020). 2025 Jul;6(7). PMC12179417, F5
Text mining of the figure suggests these Homo sapiens genes: XBP1, ATF4, ERO1A

Caption: Endoplasmic reticulum stress affects the function of dendritic cells and T cells, leading to immune evasion. (A) In DC cells, the activation of the inositol‐requiring enzyme 1 α (IRE1α)–X‐box binding protein 1 (XBP1) pathway enhances the transcription of many triglyceride production genes. This results in a substantial rise in lipid droplets and total triglyceride levels in the cytoplasm, thereby diminishing the capacity of dendritic cells to process and present antigens. Furthermore, antigenic peptides can directly activate IRE1α and diminish major histocompatibility complex I (MHC‐I) heavy chain mRNA via regulated IRE1‐dependent decay (RIDD), leading to decreased antigen presentation. (B) Glucose transporter type 1 (GLUT1) diminishes on both CD8+ T cells and CD4+ T cells within the tumor microenvironment (TME). This leads to decreased glucose absorption by T cells, inhibiting glycolysis, affecting N‐junction protein glycosylation, and causing endoplasmic reticulum stress. The activation of the IRE1α–XBP1 pathway obstructs glutamine inflow, resulting in the inhibition of mitochondrial respiration. XBP1 simultaneously upregulates the expression of many inhibitory receptors, resulting in the attenuation of the antitumor activity of CD8+ T lymphocytes. The protein kinase R‐like endoplasmic reticulum kinase (PERK)–activating transcription factor 4 (ATF4)–C/EBP‐homologous protein (CHOP) pathway was activated, resulting in the direct inhibition of T‐bet levels. PERK also directly stimulates endoplasmic oxidoreductase 1 α (ERO1α), leading to a substantial elevation in reactive oxygen species (ROS) levels. The buildup of reactive oxygen species (ROS) leads to mitochondrial dysfunction, impairing the functionality of CD8+ T lymphocytes
